Candidate Homo sapiens genes, from OCR of the figure and alias matching: RUNX2, BMP2, MIR2861, MIR3960, HDAC5, SMAD5, SATB2, ATF4

Caption: Regulatory circuits operating in osteoblast lineage cells. a | Activation and attenuation pathways. From top, BMP2 induces Hoxa10 which activates Runx2., Runx2 downregulates expression of the cluster miR23a~27a~24-2 directly through a Runx regulatory element in the promoter for this cluster, which results in increased Runx2 and its coregulator SATB2 protein, that are targets of the cluster miRNAs. Runx2, SATB2 and ATF4 form an activating complex that is essential for differentiation. The cluster becomes robustly elevated at mineralization through a feedback mechanism by which miR-27a suppresses Hoxa10 and miR-23a attenuates Runx2 protein. This feedforward and feed reverse circuit exemplifies the central role of this microRNA cluster in promoting and attenuating the progression of differentiation to regulate bone formation. b | Amplification mechanism. Two microRNAs form the cluster miR-2861~miR-3960, each of which targets inhibitors of Runx2 activity, HDAC5 and Hoxa2, respectively. This downregulation increases Runx2 transcriptional activity. The effect is amplified because Runx2 transactivates the cluster through a Runx2 binding site in the cluster’s promoter. Thus, a regulatory circuit exists where Runx2 and a microRNA cluster operate in a coordinate manner. c | Pathway synergism. BMP2 downregulates miRNAs that suppress two essential factors for osteogenesis that form a transcriptional complex. The integration of Runx2 and miRNAs occurs at two levels—Runx2 regulation of miRNA expression and miRNA blockade of Runx2 inhibitors.
Paper: MicroRNA control of bone formation and homeostasis. Jane B. Lian, et al. Nat Rev Endocrinol. ;8(4):212-227. PMC3589914, Figure 5
Pathway figure: Regulatory circuits operating in osteoblast lineage cells
